DCAF6: pathway-derived functional interactions
Reactome functional interaction network. Organism: Homo sapiens.

DCAF6 is acted on by [catalysis] COPS2, COPS3, COPS4, COPS5, COPS6, COPS7A, COPS7B, COPS8, GPS1.
DCAF6 is acted on by [expression control] BRCA1, ETS1, TAF1, YY1.
DCAF6 is functionally linked, without direction, to [same complex, shared input] CAND1, CCDC22, COMMD1, NEDD8, UBE2M.
DCAF6 is functionally linked, without direction, to [same complex] CUL4A, CUL4B, DDB1, RBX1.